# receptor
Organism: Homo sapiens
Source: Kirouac2010, functional category of intercellular communication

Members (83):
- ACVR1, ADIPOR1, ATRN, CCR1, CCR10, CCR2, CCR3, CCR4, CCR5, CCR6, CCR7, CCR8, CCR9, CD27, CD4, CD74, CRLF2, CSF1R, CSF2RA, CSF3R, CX3CR1, CXCR2, CXCR3, CXCR4, CXCR5, CXCR6, EDNRA, EDNRB, EGFR, EPOR, FAS, FLT1, FLT3, FLT4, FZD1, GFRA1, HCRTR1, IFNAR1, IGF1R, IGF2R, IL10RA, IL11RA, IL12RB1, IL13RA1, IL15RA, IL17RA, IL17RB, IL17RC, IL18R1, IL1R1
- IL20RA, IL2RG, IL3RA, IL4R, IL5RA, IL6R, IL7R, IL9R, ITGB1, KDR, KIT, LEPR, LIFR, MPL, MST1R, NGFR, NOTCH1, NTRK1, OSMR, PDGFRA, PDGFRB, PLAUR, PTCH1, SMO, TEK, TGFBR1, TNFRSF10A, TNFRSF14, TNFRSF17, TNFRSF18, TNFRSF4, TNFRSF8, XCR1